Glutathione biosynthesis in Citrobacter koseri (strain ATCC BAA-895 / CDC 4225-83 / SGSC4696)

Class: Sulfur metabolism

Sub-pathway: glutathione from L-cysteine and L-glutamate
Step 1 of 2: Glutamate--cysteine ligase, gene gshA (CKO_04038), UniProt A8ANP6, EC 6.3.2.2
  L-cysteine + L-glutamate + ATP = gamma-L-glutamyl-L-cysteine + ADP + phosphate + H(+) [RHEA:13285]
  Evidence for the pathway: by sequence model
